Compound: Leucine
KEGG compound C16439

Properties
Formula: C6H13NO2
Exact mass: 131.0946
Mol weight: 131.17

Cross-references
PubChem: 47205735
NIKKAJI: J1.285H
